EC 1.1.99.21: D-sorbitol dehydrogenase (acceptor)

Class: Oxidoreductases (EC 1.-.-.-) > Acting on the CH-OH group of donors (EC 1.1.-.-) > With other acceptors (EC 1.1.99.-)
Reaction catalysed:
- D-sorbitol + A = keto-L-sorbose + AH2
Rhea reactions: D-sorbitol + A = keto-L-sorbose + AH2 (RHEA:21320)
